Ubiquinone biosynthesis in Escherichia coli O157:H7

Class: Cofactor biosynthesis

Member: 4-hydroxybenzoate octaprenyltransferase, gene ubiA (Z5639), UniProt P0AGK3, EC 2.5.1.39
  all-trans-octaprenyl diphosphate + 4-hydroxybenzoate = 4-hydroxy-3-(all-trans-octaprenyl)benzoate + diphosphate [RHEA:27782]
  Cofactors: Mg(2+)
  Location: Cell inner membrane; Multi-pass membrane protein
  Function: Catalyzes the prenylation of para-hydroxybenzoate (PHB) with an all-trans polyprenyl group. Mediates the second step in the final reaction sequence of ubiquinone-8 (UQ-8) biosynthesis, which is the condensation of the polyisoprenoid side chain with PHB, generating the first membrane-bound Q intermediate 3-octaprenyl-4-hydroxybenzoate.
  Evidence for the pathway: by sequence model
Member: Chorismate pyruvate-lyase, gene ubiC (Z5638), UniProt Q8XEC3, EC 4.1.3.40
  chorismate = 4-hydroxybenzoate + pyruvate [RHEA:16505]
  Location: Cytoplasm
  Function: Removes the pyruvyl group from chorismate, with concomitant aromatization of the ring, to provide 4-hydroxybenzoate (4HB) for the ubiquinone pathway.
  Evidence for the pathway: by sequence model
Member: 3-octaprenyl-4-hydroxybenzoate carboxy-lyase, gene ubiD (Z5364), UniProt P58194, EC 4.1.1.98
  a 4-hydroxy-3-(all-trans-polyprenyl)benzoate + H(+) = a 2-(all-trans-polyprenyl)phenol + CO2 [RHEA:41680]
  Cofactors: prenylated FMN, Mn(2+)
  Location: Cell membrane; Peripheral membrane protein
  Function: Catalyzes the decarboxylation of 3-octaprenyl-4-hydroxy benzoate to 2-octaprenylphenol, an intermediate step in ubiquinone biosynthesis.
  Evidence for the pathway: by sequence model
Member: Ubiquinone/menaquinone biosynthesis C-methyltransferase UbiE, gene ubiE (Z5355), UniProt P0A888, EC 2.1.1.163, 2.1.1.201
  a 2-demethylmenaquinol + S-adenosyl-L-methionine = a menaquinol + S-adenosyl-L-homocysteine + H(+) [RHEA:42640]
  a 2-methoxy-6-(all-trans-polyprenyl)benzene-1,4-diol + S-adenosyl-L-methionine = a 5-methoxy-2-methyl-3-(all-trans-polyprenyl)benzene-1,4-diol + S-adenosyl-L-homocysteine + H(+) [RHEA:28286]
  Function: Methyltransferase required for the conversion of demethylmenaquinol (DMKH2) to menaquinol (MKH2) and the conversion of 2-polyprenyl-6-methoxy-1,4-benzoquinol (DDMQH2) to 2-polyprenyl-3-methyl-6-methoxy-1,4-benzoquinol (DMQH2).
  Evidence for the pathway: by sequence model
Member: Ubiquinone biosynthesis O-methyltransferase, gene ubiG (Z3486), UniProt Q8XE29, EC 2.1.1.222, 2.1.1.64
  a 3-demethylubiquinol + S-adenosyl-L-methionine = a ubiquinol + S-adenosyl-L-homocysteine + H(+) [RHEA:44380]
  a 3-(all-trans-polyprenyl)benzene-1,2-diol + S-adenosyl-L-methionine = a 2-methoxy-6-(all-trans-polyprenyl)phenol + S-adenosyl-L-homocysteine + H(+) [RHEA:31411]
  Function: O-methyltransferase that catalyzes the 2 O-methylation steps in the ubiquinone biosynthetic pathway.
  Evidence for the pathway: by sequence model
Member: Ubiquinone biosynthesis accessory factor UbiT, gene ubiT (Z4518), UniProt P64601
  Function: Required for oxygen-independent ubiquinone (coenzyme Q) biosynthesis. Likely functions as an accessory factor. Plays a key role in both anaerobiosis and aerobiosis conditions, allowing a smooth transition between the two conditions.
  Evidence for the pathway: by sequence model
Member: Flavin prenyltransferase UbiX, gene ubiX (Z3573), UniProt P0AG04, EC 2.5.1.129
  dimethylallyl phosphate + FMNH2 = prenylated FMNH2 + phosphate [RHEA:37743]
  Function: Flavin prenyltransferase that catalyzes the synthesis of the prenylated FMN cofactor (prenyl-FMN) for 4-hydroxy-3-polyprenylbenzoic acid decarboxylase UbiD. The prenyltransferase is metal-independent and links a dimethylallyl moiety from dimethylallyl monophosphate (DMAP) to the flavin N5 and C6 atoms of FMN.
Regulator: Probable protein kinase UbiB, gene ubiB (Z5357), UniProt P0A6A1, EC 2.7.-.-
  Location: Cell inner membrane; Multi-pass membrane protein
  Function: Is probably a protein kinase regulator of UbiI activity which is involved in aerobic coenzyme Q (ubiquinone) biosynthesis.
